Kinetic measurements of one enzymatic reaction
Homo sapiens: cysteine-S-conjugate beta-lyase (EC 4.4.1.13), BCAT2 (O15382). Source: Human mitochondrial and cytosolic branched-chain aminotransferases are cysteine S-conjugate beta-lyases, but turnover leads to inactivation (PMID 12504794).
  reverse direction; rate law Michaelis-Menten; recombinant; pH 7.4, 23 °C; Km(3-Chloro-L-alanine) 0.0006 M, Vmax 8.5e-05 mol s^-1 g^-1, concentration(unknown compound) 0.009 mg/ml
Proteus vulgaris: tryptophanase (EC 4.1.99.1), tnaA (P28796). Source: Role of aspartate-133 and histidine-458 in the mechanism of tryptophan indole-lyase from Proteus vulgaris (PMID 14503866).
  reverse direction; rate law Michaelis-Menten; recombinant; pH 8, 30 °C; Km(3-Chloro-L-alanine) 0.00936 M, kcat/Km(3-Chloro-L-alanine) 898 M^-1 s^-1, kcat 8.41 s^-1
  reverse direction
Proteus vulgaris: tryptophanase (EC 4.1.99.1), tnaA (P28796). Source: Tryptophanase from Proteus vulgaris: the conformational rearrangement in the active site, induced by the mutation of Tyrosine 72 to phenylalanine, and its mechanistic consequences (PMID 16455316).
  reverse direction
  values for mutant Y72F, pH 7.8, 30.0 °C: Km(3-Chloro-L-alanine) 0.00615 M, kcat(3-Chloro-L-alanine) 0.0932 s^-1, kcat/Km(3-Chloro-L-alanine) 15.1 M^-1 s^-1
Treponema denticola: cystathionine gamma-lyase (EC 4.4.1.1), megL (Q73KL7). Source: Lysine 238 is an essential residue for alpha,beta-elimination catalyzed by Treponema denticola cystalysin (PMID 12882978).
  reverse direction
  values for mutant K238R (238Lys->Arg), pH 7.4, 25.0 °C: Km(3-Chloro-L-alanine) 0.0019 M, kcat(3-Chloro-L-alanine) 0.1133 s^-1

Reaction: Cl- + Pyruvate + NH3 <-> H2O + 3-Chloro-L-alanine (SABIO-RK)
Pathways: Alanine, aspartate and glutamate metabolism
KEGG Reaction: R01032
MetaNetX Reaction: MNXR147142